Clancy-Rudy Markovian Model of Ion Channels 2001 (CellML model, repository ModelEngineering/ExplorerSB)

Publication: PMID 11334834, PMID 10318671, PMID 10777735, PMID 9349389, PMID 7788872

This CellML model represents the IKrR56Q mutant M cell. For more details on the curation status of this model please see this separate notes document.
ABSTRACT: BACKGROUND: A variety of mutations in HERG, the major subunit of the rapidly activating component of the cardiac delayed rectifier I(Kr), have been found to underlie the congenital Long-QT syndrome, LQT2. LQT2 may give rise to severe arrhythmogenic phenotypes leading to sudden cardiac death. OBJECTIVE: We attempt to elucidate the mechanisms by which heterogeneous LQT2 genotypes can lead to prolongation of the action potential duration (APD) and consequently the QT interval on the ECG. METHODS: We develop Markovian models of wild-type (WT) and mutant I(Kr) channels and incorporate these models into a comprehensive model of the cardiac ventricular cell. RESULTS: Using this virtual transgenic cell model, we describe the effects of HERG mutations on the cardiac ventricular action potential (AP) and provide insight into the mechanism by which each defect results in a net loss of repolarizing current and prolongation of APD. CONCLUSIONS: This study demonstrates which mutations can prolong APD sufficiently to generate early afterdepolarizations (EADs), which may trigger life-threatening arrhythmias. The severity of the phenotype is shown to depend on the specific kinetic changes and how they affect I(Kr) during the time course of the action potential. Clarifying how defects in HERG can lead to impaired cellular electrophysiology can improve our understanding of the link between channel structure and cellular function.
The original paper reference is cited below:
Cellular consequences of HERG mutations in the long QT syndrome: precursors to sudden cardiac death, Colleen E. Clancy and Yoram Rudy, 2001, Cardiovascular Research, 50, 301-313. PubMed ID: 11334834

Component membrane
  values: V = -88.68 millivolt, R = 8314 joule per kilomole kelvin, T = 310 kelvin, F = 96485 coulomb per mole, Cm = 0.001 microF, stim_start = 0.1 second, stim_end = 9 second, stim_period = 2, stim_duration = 0.002 second, stim_amplitude = -25.5 microA per microF
  I_st = {stim_amplitude if time >= stim_start and time <= stim_end and time - stim_start - floor((time - stim_start) / stim_period) * stim_period <= stim_duration; otherwise 0}
  d(V)/dtime = (-1) / Cm * (i_Na + i_Ca_L + i_Ca_T + i_Kr + i_Ks + i_K_Na + i_K_ATP + i_to + i_K1 + i_Kp + i_NaCa + i_p_Ca + i_Na_b + i_Ca_b + i_NaK + i_ns_Ca + I_st)
  dVdt = (-1) / Cm * (i_Na + i_Ca_L + i_Ca_T + i_Kr + i_Ks + i_K_Na + i_K_ATP + i_to + i_K1 + i_Kp + i_NaCa + i_p_Ca + i_Na_b + i_Ca_b + i_NaK + i_ns_Ca + I_st)
Component fast_sodium_current
  values: g_Na = 18.5 milliS per microF
  i_Na = g_Na * P_O_Na * (V - E_Na)
  E_Na = R * T / F * ln(Nao / Nai)
Component Na_channel_states
  values: P_O_Na = 5.0638e-08, P_C1 = 6.3126e-05, P_C2 = 0.01286, P_C3 = 0.987, P_IF = 4.329e-05, P_IS = 2.0725e-05
  d(P_C3)/dtime = beta_11 * P_C2 - alpha_11 * P_C3
  d(P_C2)/dtime = (-(beta_11 + alpha_12)) * P_C2 + alpha_11 * P_C3 + beta_12 * P_C1
  d(P_C1)/dtime = (-(beta_12 + alpha_13 + beta_3)) * P_C1 + alpha_12 * P_C2 + beta_13 * P_O_Na + alpha_3 * P_IF
  d(P_O_Na)/dtime = (-(alpha_2 + beta_13)) * P_O_Na + beta_2 * P_IF + alpha_13 * P_C1
  d(P_IF)/dtime = (-(beta_2 + alpha_3 + alpha_4)) * P_IF + beta_3 * P_C1 + beta_4 * P_IS + alpha_2 * P_O_Na
  d(P_IS)/dtime = alpha_4 * P_IF - beta_4 * P_IS
  alpha_11 = 3802 / (0.1027 * exp((-V) / 17) + 0.2 * exp((-V) / 150))
  alpha_12 = 3802 / (0.1027 * exp((-V) / 15) + 0.23 * exp((-V) / 150))
  alpha_13 = 3802 / (0.1027 * exp((-V) / 12) + 0.25 * exp((-V) / 150))
  beta_11 = 191.7 * exp((-V) / 20.3)
  beta_12 = 200 * exp((-(V - 5)) / 20.3)
  beta_13 = 220 * exp((-(V - 10)) / 20.3)
  alpha_2 = 9178 * exp(V / 29.68)
  beta_2 = alpha_13 * alpha_2 * alpha_3 / (beta_13 * beta_3)
  alpha_3 = 3.7933e-07 * exp((-V) / 5.2)
  beta_3 = 8.4 + 0.02 * V
  alpha_4 = alpha_2 / 100
  beta_4 = alpha_3
Component L_type_Ca_channel
  values: gamma_Nai = 0.75, gamma_Nao = 0.75, gamma_Ki = 0.75, gamma_Ko = 0.75, P_Ca = 0.00054 cm per second, P_Na = 6.75e-07 cm per second, P_K = 1.93e-07 cm per second, gamma_Cai = 1, gamma_Cao = 0.341
  I_CaCa = P_Ca * 2^2 * V * F^2 / (R * T) * (gamma_Cai * Cai * exp(2 * V * F / (R * T)) - gamma_Cao * Cao) / (exp(2 * V * F / (R * T)) - 1)
  I_CaNa = P_Na * 1^2 * V * F^2 / (R * T) * (gamma_Nai * Nai * exp(1 * V * F / (R * T)) - gamma_Nao * Nao) / (exp(1 * V * F / (R * T)) - 1)
  I_CaK = P_K * 1^2 * V * F^2 / (R * T) * (gamma_Ki * Ki * exp(1 * V * F / (R * T)) - gamma_Ko * Ko) / (exp(1 * V * F / (R * T)) - 1)
  i_CaCa = d * f * f_Ca * I_CaCa
  i_CaNa = d * f * f_Ca * I_CaNa
  i_CaK = d * f * f_Ca * I_CaK
  i_Ca_L = i_CaCa + i_CaK + i_CaNa
Component L_type_Ca_channel_d_gate
  values: d = 3.34188e-06
  E0_d = V + 10
  d_infinity = 1 / (1 + exp((-E0_d) / 6.24))
  tau_d = {0.001 / (0.035 * 6.24) if abs(E0_d) < 1e-05; otherwise 0.001 * d_infinity * (1 - exp((-E0_d) / 6.24)) / (0.035 * E0_d)}
  alpha_d = d_infinity / tau_d
  beta_d = (1 - d_infinity) / tau_d
  d(d)/dtime = alpha_d * (1 - d) - beta_d * d
Component L_type_Ca_channel_f_gate
  values: f = 0.999747
  f_infinity = 1 / (1 + exp((V + 32) / 8)) + 0.6 / (1 + exp((50 - V) / 20))
  tau_f = 0.001 / (0.0197 * exp(-(0.0337 * (V + 10))^2) + 0.02)
  alpha_f = f_infinity / tau_f
  beta_f = (1 - f_infinity) / tau_f
  d(f)/dtime = alpha_f * (1 - f) - beta_f * f
Component L_type_Ca_channel_f_Ca_gate
  values: Km_Ca = 0.0006 millimolar
  f_Ca = 1 / (1 + Cai / Km_Ca)
Component T_type_Ca_channel
  values: g_CaT = 0.05 milliS per microF
  i_Ca_T = g_CaT * b * b * g * (V - E_Ca)
Component T_type_Ca_channel_b_gate
  values: b = 0.000992
  b_inf = 1 / (1 + exp((-(V + 14)) / 10.8))
  tau_b = 0.0037 + 0.0061 / (1 + exp((V + 25) / 4.5))
  d(b)/dtime = (b_inf - b) / tau_b
Component T_type_Ca_channel_g_gate
  values: g = 0.99407
  g_inf = 1 / (1 + exp((V + 60) / 5.6))
  tau_g = {(-0.000875) * V + 0.012 if V <= 0; otherwise 0.012}
  d(g)/dtime = (g_inf - g) / tau_g
Component rapid_delayed_rectifier_potassium_current
  i_Kr = g_Kr * P_O * (V - E_Kr)
  g_Kr = 2.7 * 0.0135 * Ko^0.59
  E_Kr = R * T / F * ln(Ko / Ki)
Component Kr_channel_states
  values: P_O = 1.71295e-12, P_C1 = 3.3062e-09, P_C2 = 1.6394e-09, P_C3 = 4.995e-06, P_I = 5.2655e-13, alpha_in = 2172 per second, beta_in = 1077 per second
  d(P_C3)/dtime = beta * P_C2 - alpha * P_C3
  d(P_C2)/dtime = (-(beta + alpha_in)) * P_C2 + alpha * P_C3 + beta_in * P_C1
  d(P_C1)/dtime = (-(beta_in + alpha_alpha + alpha_alpha)) * P_C1 + alpha_in * P_C2 + beta_beta * P_O + mu * P_I
  d(P_O)/dtime = (-(beta_beta + beta_i)) * P_O + alpha_alpha * P_C1 + alpha_i * P_I
  d(P_I)/dtime = (-(mu + alpha_i)) * P_I + alpha_alpha * P_C1 + beta_i * P_O
  alpha = 55.5 * exp(0.0554715 * (V - 12))
  beta = 2.357 * exp((-0.036588) * V) * 10.5
  alpha_alpha = 65.5 * exp(0.0554715 * (V - 36))
  beta_beta = 2.9357 * exp((-0.02158) * V) * 6.3
  alpha_i = 439 * exp((-0.02352) * (V + 25)) * 4.5 / Ko
  beta_i = 656 * exp(0.000942 * V) * (4.5 / Ko)^0.3
  mu = alpha_i * beta_beta * alpha_alpha / (alpha_alpha * beta_i)
Component slow_delayed_rectifier_potassium_current
  values: PNaK = 0.01833
  E_Ks = R * T / F * ln((Ko + PNaK * Nao) / (Ki + PNaK * Nai))
  g_Ks = 0.433 * (1 + 0.6 / (1 + (3.8e-05 / Cai)^1.4))
  i_Ks = g_Ks * xs1 * xs2 * (V - E_Ks)
Component slow_delayed_rectifier_potassium_current_xs1_gate
  values: xs1 = 0.004497
  xs1_infinity = 1 / (1 + exp((-(V - 1.5)) / 16.7))
  tau_xs1 = 0.001 / (7.19e-05 * (V + 30) / (1 - exp((-0.148) * (V + 30))) + 0.000131 * (V + 30) / (exp(0.0687 * (V + 30)) - 1))
  d(xs1)/dtime = (xs1_infinity - xs1) / tau_xs1
Component slow_delayed_rectifier_potassium_current_xs2_gate
  values: xs2 = 0.004498
  xs2_infinity = 1 / (1 + exp((-(V - 1.5)) / 16.7))
  tau_xs2 = 4 * 0.001 / (7.19e-05 * (V + 30) / (1 - exp((-0.148) * (V + 30))) + 0.000131 * (V + 30) / (exp(0.0687 * (V + 30)) - 1))
  d(xs2)/dtime = (xs2_infinity - xs2) / tau_xs2
Component time_independent_potassium_current
  g_K1 = 0.75 * sqrt(Ko / 5.4)
  E_K = R * T / F * ln(Ko / Ki)
  i_K1 = g_K1 * K1_infinity * (V - E_K)
Component time_independent_potassium_current_K1_gate
  alpha_K1 = 1020 / (1 + exp(0.2385 * (V - E_K - 59.215)))
  beta_K1 = 1000 * (0.49124 * exp(0.08032 * (V - E_K + 5.476)) + exp(0.06175 * (V - E_K - 594.31))) / (1 + exp((-0.5143) * (V - E_K + 4.753)))
  K1_infinity = alpha_K1 / (alpha_K1 + beta_K1)
Component plateau_potassium_current
  values: g_Kp = 0.00552 milliS per microF
  Kp = 1 / (1 + exp((7.488 - V) / 5.98))
  i_Kp = g_Kp * Kp * (V - E_K)
Component sodium_activated_potassium_current
  values: nKNa = 2.8, kdKNa = 66 millimolar
  g_K_Na = 0 * 0.12848
  pona = 0.85 / (1 + (kdKNa / Nai)^nKNa)
  pov = 0.8 - 0.65 / (1 + exp((V + 125) / 15))
  i_K_Na = g_K_Na * pona * pov * (V - E_K)
Component ATP_sensitive_potassium_current
  values: i_K_ATP_on = 1, nATP = 0.24, nicholsarea = 5e-05, ATPi = 3 millimolar, hATP = 2, kATP = 0.00025 millimolar
  g_K_ATP = i_K_ATP_on * 0.000193 / nicholsarea
  pATP = 1 / (1 + (ATPi / kATP)^hATP)
  GKbaraATP = g_K_ATP * pATP * (Ko / 4)^nATP
  i_K_ATP = GKbaraATP * (V - E_K)
Component transient_outward_current
  g_to = 0 * 0.5
  rvdv = exp(V / 100)
  i_to = g_to * zdv^3 * ydv * rvdv * (V - E_K)
Component transient_outward_current_zdv_gate
  values: zdv = 0.011738
  alpha_zdv = 10000 * exp((V - 40) / 25) / (1 + exp((V - 40) / 25))
  beta_zdv = 10000 * exp((-(V + 90)) / 25) / (1 + exp((-(V + 90)) / 25))
  tau_zdv = 1 / (alpha_zdv + beta_zdv)
  zdv_ss = alpha_zdv / (alpha_zdv + beta_zdv)
  d(zdv)/dtime = (zdv_ss - zdv) / tau_zdv
Component transient_outward_current_ydv_gate
  values: ydv = 0.99998
  alpha_ydv = 15 / (1 + exp((V + 60) / 5))
  beta_ydv = 100 * exp((V + 25) / 5) / (1 + exp((V + 25) / 5))
  tau_ydv = 1 / (alpha_ydv + beta_ydv)
  ydv_ss = alpha_ydv / (alpha_ydv + beta_ydv)
  d(ydv)/dtime = (ydv_ss - ydv) / tau_ydv
Component sarcolemmal_calcium_pump
  values: K_mpCa = 0.0005 millimolar, I_pCa = 1.15 microA per microF
  i_p_Ca = I_pCa * Cai / (K_mpCa + Cai)
Component sodium_background_current
  values: g_Nab = 0.004 milliS per microF
  i_Na_b = g_Nab * (V - E_Na)
Component calcium_background_current
  values: g_Cab = 0.003016 milliS per microF
  E_Ca = R * T / (2 * F) * ln(Cao / Cai)
  i_Ca_b = g_Cab * (V - E_Ca)
Component sodium_potassium_pump
  values: I_NaK = 2.25 microA per microF, K_mNai = 10 millimolar, K_mKo = 1.5 millimolar
  sigma = 1 / 7 * (exp(Nao / 67.3) - 1)
  f_NaK = 1 / (1 + 0.1245 * exp((-0.1) * V * F / (R * T)) + 0.0365 * sigma * exp((-V) * F / (R * T)))
  i_NaK = I_NaK * f_NaK * 1 / (1 + (K_mNai / Nai)^2) * Ko / (Ko + K_mKo)
Component non_specific_calcium_activated_current
  values: K_m_ns_Ca = 0.0012 millimolar
  P_ns_Ca = 0 * 1.75e-07
  I_ns_Na = P_ns_Ca * 1^2 * V * F^2 / (R * T) * (gamma_Nai * Nai * exp(1 * V * F / (R * T)) - gamma_Nao * Nao) / (exp(1 * V * F / (R * T)) - 1)
  I_ns_K = P_ns_Ca * 1^2 * V * F^2 / (R * T) * (gamma_Ki * Ki * exp(1 * V * F / (R * T)) - gamma_Ko * Ko) / (exp(1 * V * F / (R * T)) - 1)
  i_ns_Na = I_ns_Na * 1 / (1 + (K_m_ns_Ca / Cai)^3)
  i_ns_K = I_ns_K * 1 / (1 + (K_m_ns_Ca / Cai)^3)
  i_ns_Ca = i_ns_Na + i_ns_K
Component Na_Ca_exchanger
  values: c1 = 0.00025 microA per microF, c2 = 0.0001 millimolar, gamma = 0.15
  i_NaCa = c1 * exp((gamma - 1) * V * F / (R * T)) * (exp(V * F / (R * T)) * Nai^3 * Cao - Nao^3 * Cai) / (1 + c2 * exp((gamma - 1) * V * F / (R * T)) * (exp(V * F / (R * T)) * Nai^3 * Cao + Nao^3 * Cai))
Component calcium_dynamics
  values: G_rel_max = 60000 per second, G_rel_overload = 4000 per second, tau_tr = 0.18 second, K_mrel = 0.0008 millimolar, delta_Ca_ith = 0.00018 millimolar, CSQN_max = 10 millimolar, K_mCSQN = 0.8 millimolar, K_mup = 0.00092 millimolar, I_up = 8.75 millimolar per second, Ca_NSR_max = 15 millimolar, Cai = 0.00010186 millimolar, Cao = 1.8 millimolar, Ca_JSR = 1.494 millimolar, Ca_NSR = 1.494 millimolar, K_mTn = 0.0005 millimolar, K_mCMDN = 0.00238 millimolar, Tn_max = 0.07 millimolar, CMDN_max = 0.05 millimolar, APtrack = 0, APtrack2 = 0, APtrack3 = 0, Cainfluxtrack = 0, OVRLDtrack = 0, OVRLDtrack2 = 0, OVRLDtrack3 = 0, CSQNthresh = 0.7 millimolar, Logicthresh = 0.98
  V_JSR = 0.0048 / 0.68 * V_myo
  V_NSR = 0.0552 / 0.68 * V_myo
  d(APtrack)/dtime = {100000 * (1 - APtrack) - 500 * APtrack if dVdt > 150000; otherwise (-500) * APtrack}
  d(APtrack2)/dtime = {100000 * (1 - APtrack2) - 500 * APtrack2 if APtrack < 0.2 and APtrack > 0.18; otherwise (-500) * APtrack2}
  d(APtrack3)/dtime = {100000 * (1 - APtrack3) - 500 * APtrack3 if APtrack < 0.2 and APtrack > 0.18; otherwise (-10) * APtrack3}
  d(Cainfluxtrack)/dtime = {(-A_cap) * (i_CaCa + i_Ca_T - i_NaCa + i_p_Ca + i_Ca_b) / (2 * V_myo * F) if APtrack > 0.2; 0 if APtrack2 > 0.01 and APtrack <= 0.2; otherwise (-500) * Cainfluxtrack}
  d(OVRLDtrack)/dtime = {50000 * (1 - OVRLDtrack) if 1 / (1 + K_mCSQN / Ca_NSR) > CSQNthresh and OVRLDtrack3 < 0.37 and APtrack3 < 0.37; otherwise (-500) * OVRLDtrack}
  d(OVRLDtrack2)/dtime = {50000 * (1 - OVRLDtrack2) if OVRLDtrack > Logicthresh and OVRLDtrack2 < Logicthresh; otherwise (-500) * OVRLDtrack2}
  d(OVRLDtrack3)/dtime = {50000 * (1 - OVRLDtrack3) if OVRLDtrack > Logicthresh and OVRLDtrack3 < Logicthresh; otherwise (-10) * OVRLDtrack3}
  G_rel = {G_rel_max * (Cainfluxtrack - delta_Ca_ith) / (K_mrel + Cainfluxtrack - delta_Ca_ith) * (1 - APtrack2) * APtrack2 if Cainfluxtrack > delta_Ca_ith; G_rel_overload * (1 - OVRLDtrack2) * OVRLDtrack2 if Cainfluxtrack <= delta_Ca_ith and OVRLDtrack2 > 0; otherwise 0}
  i_rel = G_rel * (Ca_JSR - Cai)
  i_up = I_up * Cai / (Cai + K_mup)
  K_leak = I_up / Ca_NSR_max
  i_leak = K_leak * Ca_NSR
  i_tr = (Ca_NSR - Ca_JSR) / tau_tr
  d(Ca_JSR)/dtime = 1 / (1 + CSQN_max * K_mCSQN / (K_mCSQN + Ca_JSR)^2) * (i_tr - i_rel)
  d(Ca_NSR)/dtime = (-i_tr) * V_JSR / V_NSR - i_leak + i_up
  d(Cai)/dtime = 1 / (1 + CMDN_max * K_mCMDN / (K_mCMDN + Cai)^2 + Tn_max * K_mTn / (K_mTn + Cai)^2) * ((-A_cap) * (i_CaCa + i_Ca_T - 2 * i_NaCa + i_p_Ca + i_Ca_b) / (2 * V_myo * F) + i_rel * V_JSR / V_myo + (i_leak - i_up) * V_NSR / V_myo)
Component ionic_concentrations
  values: Nai = 10.1134 millimolar, Nao = 132 millimolar, Ki = 140.718 millimolar, Ko = 4.5 millimolar, A_cap = 1.434e-07 mm2, preplength = 0.001 mm, radius = 0.00011 mm
  volume = pi * preplength * radius^2
  V_myo = 0.68 * volume
  d(Nai)/dtime = (-(i_Na + i_CaNa + i_Na_b + i_ns_Na + i_NaCa * 3 + i_NaK * 3)) * A_cap / (V_myo * F)
  d(Ki)/dtime = (-(i_CaK + i_Kr + i_Ks + i_K1 + i_Kp + i_K_Na + i_K_ATP + i_to + i_ns_K + (-i_NaK) * 2)) * A_cap / (V_myo * F)